Signalling family: GABA-A signalling
Organism: Mus musculus
Source: CellChatDB v2

Ligand -> receptor pairs (+ joins subunits):
1. Slc32a1+Gad1 -> Gabra1+Gabrb3+Gabrg2 (non-protein signaling; PMID 34417930, 23038269)
2. Slc32a1+Gad1 -> Gabra1+Gabrb2+Gabrg2 (non-protein signaling; PMID 34417930, 23038269)
3. Slc32a1+Gad1 -> Gabra1+Gabrb2 (non-protein signaling; PMID 34417930, 23038269)
4. Slc32a1+Gad1 -> Gabra1+Gabrb3 (non-protein signaling; PMID 34417930, 23038269)
5. Slc32a1+Gad1 -> Gabra1+Gabrb2+Gabrd (non-protein signaling; PMID 34417930, 23038269)
6. Slc32a1+Gad1 -> Gabra2+Gabrb3+Gabrg2 (non-protein signaling; PMID 34417930, 23038269)
7. Slc32a1+Gad1 -> Gabra3+Gabrb3+Gabrg2 (non-protein signaling; PMID 34417930, 23038269)
8. Slc32a1+Gad1 -> Gabra3+Gabrb3+Gabrq (non-protein signaling; PMID 34417930, 23038269)
9. Slc32a1+Gad1 -> Gabra3+Gabrb3+Gabre (non-protein signaling; PMID 34417930, 23038269)
10. Slc32a1+Gad1 -> Gabra4+Gabrb3+Gabrg2 (non-protein signaling; PMID 34417930, 23038269)
11. Slc32a1+Gad1 -> Gabra4+Gabrb3+Gabrd (non-protein signaling; PMID 34417930, 23038269)
12. Slc32a1+Gad1 -> Gabra4+Gabrb2+Gabrd (non-protein signaling; PMID 34417930, 23038269)
13. Slc32a1+Gad1 -> Gabra5+Gabrb3+Gabrg2 (non-protein signaling; PMID 34417930, 23038269)
14. Slc32a1+Gad1 -> Gabra6+Gabrb3+Gabrg2 (non-protein signaling; PMID 34417930, 23038269)
15. Slc32a1+Gad1 -> Gabra6+Gabrb3+Gabrd (non-protein signaling; PMID 34417930, 23038269)
16. Slc6a1+Gad1 -> Gabra1+Gabrb3+Gabrg2 (non-protein signaling; PMID 34417930, 23038269)
17. Slc6a1+Gad1 -> Gabra1+Gabrb2+Gabrg2 (non-protein signaling; PMID 34417930, 23038269)
18. Slc6a1+Gad1 -> Gabra1+Gabrb2 (non-protein signaling; PMID 34417930, 23038269)
19. Slc6a1+Gad1 -> Gabra1+Gabrb3 (non-protein signaling; PMID 34417930, 23038269)
20. Slc6a1+Gad1 -> Gabra1+Gabrb2+Gabrd (non-protein signaling; PMID 34417930, 23038269)
21. Slc6a1+Gad1 -> Gabra2+Gabrb3+Gabrg2 (non-protein signaling; PMID 34417930, 23038269)
22. Slc6a1+Gad1 -> Gabra3+Gabrb3+Gabrg2 (non-protein signaling; PMID 34417930, 23038269)
23. Slc6a1+Gad1 -> Gabra3+Gabrb3+Gabrq (non-protein signaling; PMID 34417930, 23038269)
24. Slc6a1+Gad1 -> Gabra3+Gabrb3+Gabre (non-protein signaling; PMID 34417930, 23038269)
25. Slc6a1+Gad1 -> Gabra4+Gabrb3+Gabrg2 (non-protein signaling; PMID 34417930, 23038269)
26. Slc6a1+Gad1 -> Gabra4+Gabrb3+Gabrd (non-protein signaling; PMID 34417930, 23038269)
27. Slc6a1+Gad1 -> Gabra4+Gabrb2+Gabrd (non-protein signaling; PMID 34417930, 23038269)
28. Slc6a1+Gad1 -> Gabra5+Gabrb3+Gabrg2 (non-protein signaling; PMID 34417930, 23038269)
29. Slc6a1+Gad1 -> Gabra6+Gabrb3+Gabrg2 (non-protein signaling; PMID 34417930, 23038269)
30. Slc6a1+Gad1 -> Gabra6+Gabrb3+Gabrd (non-protein signaling; PMID 34417930, 23038269)
31. Slc6a11+Gad1 -> Gabra1+Gabrb3+Gabrg2 (non-protein signaling; PMID 34417930, 23038269)
32. Slc6a11+Gad1 -> Gabra1+Gabrb2+Gabrg2 (non-protein signaling; PMID 34417930, 23038269)
33. Slc6a11+Gad1 -> Gabra1+Gabrb2 (non-protein signaling; PMID 34417930, 23038269)
34. Slc6a11+Gad1 -> Gabra1+Gabrb3 (non-protein signaling; PMID 34417930, 23038269)
35. Slc6a11+Gad1 -> Gabra1+Gabrb2+Gabrd (non-protein signaling; PMID 34417930, 23038269)
36. Slc6a11+Gad1 -> Gabra2+Gabrb3+Gabrg2 (non-protein signaling; PMID 34417930, 23038269)
37. Slc6a11+Gad1 -> Gabra3+Gabrb3+Gabrg2 (non-protein signaling; PMID 34417930, 23038269)
38. Slc6a11+Gad1 -> Gabra3+Gabrb3+Gabrq (non-protein signaling; PMID 34417930, 23038269)
39. Slc6a11+Gad1 -> Gabra3+Gabrb3+Gabre (non-protein signaling; PMID 34417930, 23038269)
40. Slc6a11+Gad1 -> Gabra4+Gabrb3+Gabrg2 (non-protein signaling; PMID 34417930, 23038269)
41. Slc6a11+Gad1 -> Gabra4+Gabrb3+Gabrd (non-protein signaling; PMID 34417930, 23038269)
42. Slc6a11+Gad1 -> Gabra4+Gabrb2+Gabrd (non-protein signaling; PMID 34417930, 23038269)
43. Slc6a11+Gad1 -> Gabra5+Gabrb3+Gabrg2 (non-protein signaling; PMID 34417930, 23038269)
44. Slc6a11+Gad1 -> Gabra6+Gabrb3+Gabrg2 (non-protein signaling; PMID 34417930, 23038269)
45. Slc6a11+Gad1 -> Gabra6+Gabrb3+Gabrd (non-protein signaling; PMID 34417930, 23038269)
46. Slc6a12+Gad1 -> Gabra1+Gabrb3+Gabrg2 (non-protein signaling; PMID 34417930, 23038269)
47. Slc6a12+Gad1 -> Gabra1+Gabrb2+Gabrg2 (non-protein signaling; PMID 34417930, 23038269)
48. Slc6a12+Gad1 -> Gabra1+Gabrb2 (non-protein signaling; PMID 34417930, 23038269)
49. Slc6a12+Gad1 -> Gabra1+Gabrb3 (non-protein signaling; PMID 34417930, 23038269)
50. Slc6a12+Gad1 -> Gabra1+Gabrb2+Gabrd (non-protein signaling; PMID 34417930, 23038269)
51. Slc6a12+Gad1 -> Gabra2+Gabrb3+Gabrg2 (non-protein signaling; PMID 34417930, 23038269)
52. Slc6a12+Gad1 -> Gabra3+Gabrb3+Gabrg2 (non-protein signaling; PMID 34417930, 23038269)
53. Slc6a12+Gad1 -> Gabra3+Gabrb3+Gabrq (non-protein signaling; PMID 34417930, 23038269)
54. Slc6a12+Gad1 -> Gabra3+Gabrb3+Gabre (non-protein signaling; PMID 34417930, 23038269)
55. Slc6a12+Gad1 -> Gabra4+Gabrb3+Gabrg2 (non-protein signaling; PMID 34417930, 23038269)
56. Slc6a12+Gad1 -> Gabra4+Gabrb3+Gabrd (non-protein signaling; PMID 34417930, 23038269)
57. Slc6a12+Gad1 -> Gabra4+Gabrb2+Gabrd (non-protein signaling; PMID 34417930, 23038269)
58. Slc6a12+Gad1 -> Gabra5+Gabrb3+Gabrg2 (non-protein signaling; PMID 34417930, 23038269)
59. Slc6a12+Gad1 -> Gabra6+Gabrb3+Gabrg2 (non-protein signaling; PMID 34417930, 23038269)
60. Slc6a12+Gad1 -> Gabra6+Gabrb3+Gabrd (non-protein signaling; PMID 34417930, 23038269)
61. Slc6a13+Gad1 -> Gabra1+Gabrb3+Gabrg2 (non-protein signaling; PMID 34417930, 23038269)
62. Slc6a13+Gad1 -> Gabra1+Gabrb2+Gabrg2 (non-protein signaling; PMID 34417930, 23038269)
63. Slc6a13+Gad1 -> Gabra1+Gabrb2 (non-protein signaling; PMID 34417930, 23038269)
64. Slc6a13+Gad1 -> Gabra1+Gabrb3 (non-protein signaling; PMID 34417930, 23038269)
65. Slc6a13+Gad1 -> Gabra1+Gabrb2+Gabrd (non-protein signaling; PMID 34417930, 23038269)
66. Slc6a13+Gad1 -> Gabra2+Gabrb3+Gabrg2 (non-protein signaling; PMID 34417930, 23038269)
67. Slc6a13+Gad1 -> Gabra3+Gabrb3+Gabrg2 (non-protein signaling; PMID 34417930, 23038269)
68. Slc6a13+Gad1 -> Gabra3+Gabrb3+Gabrq (non-protein signaling; PMID 34417930, 23038269)
69. Slc6a13+Gad1 -> Gabra3+Gabrb3+Gabre (non-protein signaling; PMID 34417930, 23038269)
70. Slc6a13+Gad1 -> Gabra4+Gabrb3+Gabrg2 (non-protein signaling; PMID 34417930, 23038269)
71. Slc6a13+Gad1 -> Gabra4+Gabrb3+Gabrd (non-protein signaling; PMID 34417930, 23038269)
72. Slc6a13+Gad1 -> Gabra4+Gabrb2+Gabrd (non-protein signaling; PMID 34417930, 23038269)
73. Slc6a13+Gad1 -> Gabra5+Gabrb3+Gabrg2 (non-protein signaling; PMID 34417930, 23038269)
74. Slc6a13+Gad1 -> Gabra6+Gabrb3+Gabrg2 (non-protein signaling; PMID 34417930, 23038269)
75. Slc6a13+Gad1 -> Gabra6+Gabrb3+Gabrd (non-protein signaling; PMID 34417930, 23038269)
76. Slc6a6+Gad1 -> Gabra1+Gabrb3+Gabrg2 (non-protein signaling; PMID 34417930, 23038269)
77. Slc6a6+Gad1 -> Gabra1+Gabrb2+Gabrg2 (non-protein signaling; PMID 34417930, 23038269)
78. Slc6a6+Gad1 -> Gabra1+Gabrb2 (non-protein signaling; PMID 34417930, 23038269)
79. Slc6a6+Gad1 -> Gabra1+Gabrb3 (non-protein signaling; PMID 34417930, 23038269)
80. Slc6a6+Gad1 -> Gabra1+Gabrb2+Gabrd (non-protein signaling; PMID 34417930, 23038269)
81. Slc6a6+Gad1 -> Gabra2+Gabrb3+Gabrg2 (non-protein signaling; PMID 34417930, 23038269)
82. Slc6a6+Gad1 -> Gabra3+Gabrb3+Gabrg2 (non-protein signaling; PMID 34417930, 23038269)
83. Slc6a6+Gad1 -> Gabra3+Gabrb3+Gabrq (non-protein signaling; PMID 34417930, 23038269)
84. Slc6a6+Gad1 -> Gabra3+Gabrb3+Gabre (non-protein signaling; PMID 34417930, 23038269)
85. Slc6a6+Gad1 -> Gabra4+Gabrb3+Gabrg2 (non-protein signaling; PMID 34417930, 23038269)
86. Slc6a6+Gad1 -> Gabra4+Gabrb3+Gabrd (non-protein signaling; PMID 34417930, 23038269)
87. Slc6a6+Gad1 -> Gabra4+Gabrb2+Gabrd (non-protein signaling; PMID 34417930, 23038269)
88. Slc6a6+Gad1 -> Gabra5+Gabrb3+Gabrg2 (non-protein signaling; PMID 34417930, 23038269)
89. Slc6a6+Gad1 -> Gabra6+Gabrb3+Gabrg2 (non-protein signaling; PMID 34417930, 23038269)
90. Slc6a6+Gad1 -> Gabra6+Gabrb3+Gabrd (non-protein signaling; PMID 34417930, 23038269)
91. Slc6a8+Gad1 -> Gabra1+Gabrb3+Gabrg2 (non-protein signaling; PMID 34417930, 23038269)
92. Slc6a8+Gad1 -> Gabra1+Gabrb2+Gabrg2 (non-protein signaling; PMID 34417930, 23038269)
93. Slc6a8+Gad1 -> Gabra1+Gabrb2 (non-protein signaling; PMID 34417930, 23038269)
94. Slc6a8+Gad1 -> Gabra1+Gabrb3 (non-protein signaling; PMID 34417930, 23038269)
95. Slc6a8+Gad1 -> Gabra1+Gabrb2+Gabrd (non-protein signaling; PMID 34417930, 23038269)
96. Slc6a8+Gad1 -> Gabra2+Gabrb3+Gabrg2 (non-protein signaling; PMID 34417930, 23038269)
97. Slc6a8+Gad1 -> Gabra3+Gabrb3+Gabrg2 (non-protein signaling; PMID 34417930, 23038269)
98. Slc6a8+Gad1 -> Gabra3+Gabrb3+Gabrq (non-protein signaling; PMID 34417930, 23038269)
99. Slc6a8+Gad1 -> Gabra3+Gabrb3+Gabre (non-protein signaling; PMID 34417930, 23038269)
100. Slc6a8+Gad1 -> Gabra4+Gabrb3+Gabrg2 (non-protein signaling; PMID 34417930, 23038269)
101. Slc6a8+Gad1 -> Gabra4+Gabrb3+Gabrd (non-protein signaling; PMID 34417930, 23038269)
102. Slc6a8+Gad1 -> Gabra4+Gabrb2+Gabrd (non-protein signaling; PMID 34417930, 23038269)
103. Slc6a8+Gad1 -> Gabra5+Gabrb3+Gabrg2 (non-protein signaling; PMID 34417930, 23038269)
104. Slc6a8+Gad1 -> Gabra6+Gabrb3+Gabrg2 (non-protein signaling; PMID 34417930, 23038269)
105. Slc6a8+Gad1 -> Gabra6+Gabrb3+Gabrd (non-protein signaling; PMID 34417930, 23038269)
106. Slc32a1+Gad2 -> Gabra1+Gabrb3+Gabrg2 (non-protein signaling; PMID 34417930, 23038269)
107. Slc32a1+Gad2 -> Gabra1+Gabrb2+Gabrg2 (non-protein signaling; PMID 34417930, 23038269)
108. Slc32a1+Gad2 -> Gabra1+Gabrb2 (non-protein signaling; PMID 34417930, 23038269)
109. Slc32a1+Gad2 -> Gabra1+Gabrb3 (non-protein signaling; PMID 34417930, 23038269)
110. Slc32a1+Gad2 -> Gabra1+Gabrb2+Gabrd (non-protein signaling; PMID 34417930, 23038269)
111. Slc32a1+Gad2 -> Gabra2+Gabrb3+Gabrg2 (non-protein signaling; PMID 34417930, 23038269)
112. Slc32a1+Gad2 -> Gabra3+Gabrb3+Gabrg2 (non-protein signaling; PMID 34417930, 23038269)
113. Slc32a1+Gad2 -> Gabra3+Gabrb3+Gabrq (non-protein signaling; PMID 34417930, 23038269)
114. Slc32a1+Gad2 -> Gabra3+Gabrb3+Gabre (non-protein signaling; PMID 34417930, 23038269)
115. Slc32a1+Gad2 -> Gabra4+Gabrb3+Gabrg2 (non-protein signaling; PMID 34417930, 23038269)
116. Slc32a1+Gad2 -> Gabra4+Gabrb3+Gabrd (non-protein signaling; PMID 34417930, 23038269)
117. Slc32a1+Gad2 -> Gabra4+Gabrb2+Gabrd (non-protein signaling; PMID 34417930, 23038269)
118. Slc32a1+Gad2 -> Gabra5+Gabrb3+Gabrg2 (non-protein signaling; PMID 34417930, 23038269)
119. Slc32a1+Gad2 -> Gabra6+Gabrb3+Gabrg2 (non-protein signaling; PMID 34417930, 23038269)
120. Slc32a1+Gad2 -> Gabra6+Gabrb3+Gabrd (non-protein signaling; PMID 34417930, 23038269)
121. Slc6a1+Gad2 -> Gabra1+Gabrb3+Gabrg2 (non-protein signaling; PMID 34417930, 23038269)
122. Slc6a1+Gad2 -> Gabra1+Gabrb2+Gabrg2 (non-protein signaling; PMID 34417930, 23038269)
123. Slc6a1+Gad2 -> Gabra1+Gabrb2 (non-protein signaling; PMID 34417930, 23038269)
124. Slc6a1+Gad2 -> Gabra1+Gabrb3 (non-protein signaling; PMID 34417930, 23038269)
125. Slc6a1+Gad2 -> Gabra1+Gabrb2+Gabrd (non-protein signaling; PMID 34417930, 23038269)
126. Slc6a1+Gad2 -> Gabra2+Gabrb3+Gabrg2 (non-protein signaling; PMID 34417930, 23038269)
127. Slc6a1+Gad2 -> Gabra3+Gabrb3+Gabrg2 (non-protein signaling; PMID 34417930, 23038269)
128. Slc6a1+Gad2 -> Gabra3+Gabrb3+Gabrq (non-protein signaling; PMID 34417930, 23038269)
129. Slc6a1+Gad2 -> Gabra3+Gabrb3+Gabre (non-protein signaling; PMID 34417930, 23038269)
130. Slc6a1+Gad2 -> Gabra4+Gabrb3+Gabrg2 (non-protein signaling; PMID 34417930, 23038269)
131. Slc6a1+Gad2 -> Gabra4+Gabrb3+Gabrd (non-protein signaling; PMID 34417930, 23038269)
132. Slc6a1+Gad2 -> Gabra4+Gabrb2+Gabrd (non-protein signaling; PMID 34417930, 23038269)
133. Slc6a1+Gad2 -> Gabra5+Gabrb3+Gabrg2 (non-protein signaling; PMID 34417930, 23038269)
134. Slc6a1+Gad2 -> Gabra6+Gabrb3+Gabrg2 (non-protein signaling; PMID 34417930, 23038269)
135. Slc6a1+Gad2 -> Gabra6+Gabrb3+Gabrd (non-protein signaling; PMID 34417930, 23038269)
136. Slc6a11+Gad2 -> Gabra1+Gabrb3+Gabrg2 (non-protein signaling; PMID 34417930, 23038269)
137. Slc6a11+Gad2 -> Gabra1+Gabrb2+Gabrg2 (non-protein signaling; PMID 34417930, 23038269)
138. Slc6a11+Gad2 -> Gabra1+Gabrb2 (non-protein signaling; PMID 34417930, 23038269)
139. Slc6a11+Gad2 -> Gabra1+Gabrb3 (non-protein signaling; PMID 34417930, 23038269)
140. Slc6a11+Gad2 -> Gabra1+Gabrb2+Gabrd (non-protein signaling; PMID 34417930, 23038269)
141. Slc6a11+Gad2 -> Gabra2+Gabrb3+Gabrg2 (non-protein signaling; PMID 34417930, 23038269)
142. Slc6a11+Gad2 -> Gabra3+Gabrb3+Gabrg2 (non-protein signaling; PMID 34417930, 23038269)
143. Slc6a11+Gad2 -> Gabra3+Gabrb3+Gabrq (non-protein signaling; PMID 34417930, 23038269)
144. Slc6a11+Gad2 -> Gabra3+Gabrb3+Gabre (non-protein signaling; PMID 34417930, 23038269)
145. Slc6a11+Gad2 -> Gabra4+Gabrb3+Gabrg2 (non-protein signaling; PMID 34417930, 23038269)
146. Slc6a11+Gad2 -> Gabra4+Gabrb3+Gabrd (non-protein signaling; PMID 34417930, 23038269)
147. Slc6a11+Gad2 -> Gabra4+Gabrb2+Gabrd (non-protein signaling; PMID 34417930, 23038269)
148. Slc6a11+Gad2 -> Gabra5+Gabrb3+Gabrg2 (non-protein signaling; PMID 34417930, 23038269)
149. Slc6a11+Gad2 -> Gabra6+Gabrb3+Gabrg2 (non-protein signaling; PMID 34417930, 23038269)
150. Slc6a11+Gad2 -> Gabra6+Gabrb3+Gabrd (non-protein signaling; PMID 34417930, 23038269)
151. Slc6a12+Gad2 -> Gabra1+Gabrb3+Gabrg2 (non-protein signaling; PMID 34417930, 23038269)
152. Slc6a12+Gad2 -> Gabra1+Gabrb2+Gabrg2 (non-protein signaling; PMID 34417930, 23038269)
153. Slc6a12+Gad2 -> Gabra1+Gabrb2 (non-protein signaling; PMID 34417930, 23038269)
154. Slc6a12+Gad2 -> Gabra1+Gabrb3 (non-protein signaling; PMID 34417930, 23038269)
155. Slc6a12+Gad2 -> Gabra1+Gabrb2+Gabrd (non-protein signaling; PMID 34417930, 23038269)
156. Slc6a12+Gad2 -> Gabra2+Gabrb3+Gabrg2 (non-protein signaling; PMID 34417930, 23038269)
157. Slc6a12+Gad2 -> Gabra3+Gabrb3+Gabrg2 (non-protein signaling; PMID 34417930, 23038269)
158. Slc6a12+Gad2 -> Gabra3+Gabrb3+Gabrq (non-protein signaling; PMID 34417930, 23038269)
159. Slc6a12+Gad2 -> Gabra3+Gabrb3+Gabre (non-protein signaling; PMID 34417930, 23038269)
160. Slc6a12+Gad2 -> Gabra4+Gabrb3+Gabrg2 (non-protein signaling; PMID 34417930, 23038269)
161. Slc6a12+Gad2 -> Gabra4+Gabrb3+Gabrd (non-protein signaling; PMID 34417930, 23038269)
162. Slc6a12+Gad2 -> Gabra4+Gabrb2+Gabrd (non-protein signaling; PMID 34417930, 23038269)
163. Slc6a12+Gad2 -> Gabra5+Gabrb3+Gabrg2 (non-protein signaling; PMID 34417930, 23038269)
164. Slc6a12+Gad2 -> Gabra6+Gabrb3+Gabrg2 (non-protein signaling; PMID 34417930, 23038269)
165. Slc6a12+Gad2 -> Gabra6+Gabrb3+Gabrd (non-protein signaling; PMID 34417930, 23038269)
166. Slc6a13+Gad2 -> Gabra1+Gabrb3+Gabrg2 (non-protein signaling; PMID 34417930, 23038269)
167. Slc6a13+Gad2 -> Gabra1+Gabrb2+Gabrg2 (non-protein signaling; PMID 34417930, 23038269)
168. Slc6a13+Gad2 -> Gabra1+Gabrb2 (non-protein signaling; PMID 34417930, 23038269)
169. Slc6a13+Gad2 -> Gabra1+Gabrb3 (non-protein signaling; PMID 34417930, 23038269)
170. Slc6a13+Gad2 -> Gabra1+Gabrb2+Gabrd (non-protein signaling; PMID 34417930, 23038269)
171. Slc6a13+Gad2 -> Gabra2+Gabrb3+Gabrg2 (non-protein signaling; PMID 34417930, 23038269)
172. Slc6a13+Gad2 -> Gabra3+Gabrb3+Gabrg2 (non-protein signaling; PMID 34417930, 23038269)
173. Slc6a13+Gad2 -> Gabra3+Gabrb3+Gabrq (non-protein signaling; PMID 34417930, 23038269)
174. Slc6a13+Gad2 -> Gabra3+Gabrb3+Gabre (non-protein signaling; PMID 34417930, 23038269)
175. Slc6a13+Gad2 -> Gabra4+Gabrb3+Gabrg2 (non-protein signaling; PMID 34417930, 23038269)
176. Slc6a13+Gad2 -> Gabra4+Gabrb3+Gabrd (non-protein signaling; PMID 34417930, 23038269)
177. Slc6a13+Gad2 -> Gabra4+Gabrb2+Gabrd (non-protein signaling; PMID 34417930, 23038269)
178. Slc6a13+Gad2 -> Gabra5+Gabrb3+Gabrg2 (non-protein signaling; PMID 34417930, 23038269)
179. Slc6a13+Gad2 -> Gabra6+Gabrb3+Gabrg2 (non-protein signaling; PMID 34417930, 23038269)
180. Slc6a13+Gad2 -> Gabra6+Gabrb3+Gabrd (non-protein signaling; PMID 34417930, 23038269)
181. Slc6a6+Gad2 -> Gabra1+Gabrb3+Gabrg2 (non-protein signaling; PMID 34417930, 23038269)
182. Slc6a6+Gad2 -> Gabra1+Gabrb2+Gabrg2 (non-protein signaling; PMID 34417930, 23038269)
183. Slc6a6+Gad2 -> Gabra1+Gabrb2 (non-protein signaling; PMID 34417930, 23038269)
184. Slc6a6+Gad2 -> Gabra1+Gabrb3 (non-protein signaling; PMID 34417930, 23038269)
185. Slc6a6+Gad2 -> Gabra1+Gabrb2+Gabrd (non-protein signaling; PMID 34417930, 23038269)
186. Slc6a6+Gad2 -> Gabra2+Gabrb3+Gabrg2 (non-protein signaling; PMID 34417930, 23038269)
187. Slc6a6+Gad2 -> Gabra3+Gabrb3+Gabrg2 (non-protein signaling; PMID 34417930, 23038269)
188. Slc6a6+Gad2 -> Gabra3+Gabrb3+Gabrq (non-protein signaling; PMID 34417930, 23038269)
189. Slc6a6+Gad2 -> Gabra3+Gabrb3+Gabre (non-protein signaling; PMID 34417930, 23038269)
190. Slc6a6+Gad2 -> Gabra4+Gabrb3+Gabrg2 (non-protein signaling; PMID 34417930, 23038269)
191. Slc6a6+Gad2 -> Gabra4+Gabrb3+Gabrd (non-protein signaling; PMID 34417930, 23038269)
192. Slc6a6+Gad2 -> Gabra4+Gabrb2+Gabrd (non-protein signaling; PMID 34417930, 23038269)
193. Slc6a6+Gad2 -> Gabra5+Gabrb3+Gabrg2 (non-protein signaling; PMID 34417930, 23038269)
194. Slc6a6+Gad2 -> Gabra6+Gabrb3+Gabrg2 (non-protein signaling; PMID 34417930, 23038269)
195. Slc6a6+Gad2 -> Gabra6+Gabrb3+Gabrd (non-protein signaling; PMID 34417930, 23038269)
196. Slc6a8+Gad2 -> Gabra1+Gabrb3+Gabrg2 (non-protein signaling; PMID 34417930, 23038269)
197. Slc6a8+Gad2 -> Gabra1+Gabrb2+Gabrg2 (non-protein signaling; PMID 34417930, 23038269)
198. Slc6a8+Gad2 -> Gabra1+Gabrb2 (non-protein signaling; PMID 34417930, 23038269)
199. Slc6a8+Gad2 -> Gabra1+Gabrb3 (non-protein signaling; PMID 34417930, 23038269)
200. Slc6a8+Gad2 -> Gabra1+Gabrb2+Gabrd (non-protein signaling; PMID 34417930, 23038269)
201. Slc6a8+Gad2 -> Gabra2+Gabrb3+Gabrg2 (non-protein signaling; PMID 34417930, 23038269)
202. Slc6a8+Gad2 -> Gabra3+Gabrb3+Gabrg2 (non-protein signaling; PMID 34417930, 23038269)
203. Slc6a8+Gad2 -> Gabra3+Gabrb3+Gabrq (non-protein signaling; PMID 34417930, 23038269)
204. Slc6a8+Gad2 -> Gabra3+Gabrb3+Gabre (non-protein signaling; PMID 34417930, 23038269)
205. Slc6a8+Gad2 -> Gabra4+Gabrb3+Gabrg2 (non-protein signaling; PMID 34417930, 23038269)
206. Slc6a8+Gad2 -> Gabra4+Gabrb3+Gabrd (non-protein signaling; PMID 34417930, 23038269)
207. Slc6a8+Gad2 -> Gabra4+Gabrb2+Gabrd (non-protein signaling; PMID 34417930, 23038269)
208. Slc6a8+Gad2 -> Gabra5+Gabrb3+Gabrg2 (non-protein signaling; PMID 34417930, 23038269)
209. Slc6a8+Gad2 -> Gabra6+Gabrb3+Gabrg2 (non-protein signaling; PMID 34417930, 23038269)
210. Slc6a8+Gad2 -> Gabra6+Gabrb3+Gabrd (non-protein signaling; PMID 34417930, 23038269)

Ligand-side genes: Gad1 (Glutamate decarboxylase 1); Gad2 (Glutamate decarboxylase 2); Slc32a1 (Vesicular inhibitory amino acid transporter); Slc6a1 (Sodium- and chloride-dependent GABA transporter 1); Slc6a11 (Sodium- and chloride-dependent GABA transporter 3); Slc6a12 (Sodium- and chloride-dependent betaine transporter); Slc6a13 (Sodium- and chloride-dependent GABA transporter 2); Slc6a6 (Sodium- and chloride-dependent taurine transporter); Slc6a8 (Sodium- and chloride-dependent creatine transporter 1)
Receptor genes: Gabra1 (Gamma-aminobutyric acid receptor subunit alpha-1); Gabra2 (Gamma-aminobutyric acid receptor subunit alpha-2); Gabra3 (Gamma-aminobutyric acid receptor subunit alpha-3); Gabra4 (Gamma-aminobutyric acid receptor subunit alpha-4); Gabra5 (Gamma-aminobutyric acid receptor subunit alpha-5); Gabra6 (Gamma-aminobutyric acid receptor subunit alpha-6); Gabrb2 (Gamma-aminobutyric acid receptor subunit beta-2); Gabrb3 (Gamma-aminobutyric acid receptor subunit beta-3); Gabrd (Gamma-aminobutyric acid receptor subunit delta); Gabre; Gabrg2 (Gamma-aminobutyric acid receptor subunit gamma-2); Gabrq (Gamma-aminobutyric acid receptor subunit theta)